Equation: alpha-Kdo-(2->6)-lipid IVA (E. coli) + CMP-3-deoxy-beta-D-manno-octulosonate = alpha-Kdo-(2->4)-alpha-Kdo-(2->6)-lipid IVA (E. coli) + CMP + H(+)
Left side:
- alpha-Kdo-(2->6)-lipid IVA (E. coli) [(KDO)-lipid IVA(5−)]: CHEBI:60364; formula C76H137N2O30P2, charge -5; SMILES CCCCCCCCCCC[C@@H](O)CC(=O)N[C@H]1[C@H](OC[C@H]2O[C@H](OP(=O)([O-])[O-])[C@H](NC(=O)C[C@H](O)CCCCCCCCCCC)[C@@H](OC(=O)C[C@H](O)CCCCCCCCCCC)[C@@H]2O)O[C@H](CO[C@]2(C(=O)[O-])C[C@@H](O)[C@@H](O)[C@@H]([C@H](O)CO)O2)[C@@H](OP(=O)([O-])[O-])[C@@H]1OC(=O)C[C@H](O)CCCCCCCCCCC
- CMP-3-deoxy-beta-D-manno-octulosonate [CMP-3-deoxy-β-D-manno-octulosonate(2−)]: CHEBI:85987; formula C17H24N3O15P, charge -2; SMILES Nc1ccn([C@@H]2O[C@H](COP(=O)([O-])O[C@@]3(C(=O)[O-])C[C@@H](O)[C@@H](O)[C@@H]([C@H](O)CO)O3)[C@@H](O)[C@H]2O)c(=O)n1
Right side:
- alpha-Kdo-(2->4)-alpha-Kdo-(2->6)-lipid IVA (E. coli) [(KDO)2-lipid IVA(6−)]: CHEBI:60365; formula C84H148N2O37P2, charge -6; SMILES CCCCCCCCCCC[C@@H](O)CC(=O)N[C@H]1[C@H](OC[C@H]2O[C@H](OP(=O)([O-])[O-])[C@H](NC(=O)C[C@H](O)CCCCCCCCCCC)[C@@H](OC(=O)C[C@H](O)CCCCCCCCCCC)[C@@H]2O)O[C@H](CO[C@]2(C(=O)[O-])C[C@@H](O[C@]3(C(=O)[O-])C[C@@H](O)[C@@H](O)[C@@H]([C@H](O)CO)O3)[C@@H](O)[C@@H]([C@H](O)CO)O2)[C@@H](OP(=O)([O-])[O-])[C@@H]1OC(=O)C[C@H](O)CCCCCCCCCCC
- CMP [cytidine 5'-monophosphate(2−)]: CHEBI:60377; formula C9H12N3O8P, charge -2; SMILES Nc1ccn([C@@H]2O[C@H](COP(=O)([O-])[O-])[C@@H](O)[C@H]2O)c(=O)n1
- H(+) [hydron]: CHEBI:15378; formula H, charge 1; SMILES [H+]
Reaction SMILES (left to right): CCCCCCCCCCC[C@@H](O)CC(=O)N[C@H]1[C@H](OC[C@H]2O[C@H](OP(=O)([O-])[O-])[C@H](NC(=O)C[C@H](O)CCCCCCCCCCC)[C@@H](OC(=O)C[C@H](O)CCCCCCCCCCC)[C@@H]2O)O[C@H](CO[C@]2(C(=O)[O-])C[C@@H](O)[C@@H](O)[C@@H]([C@H](O)CO)O2)[C@@H](OP(=O)([O-])[O-])[C@@H]1OC(=O)C[C@H](O)CCCCCCCCCCC.[H][C@]1([C@H](O)CO)O[C@](OP(=O)([O-])OC[C@H]2O[C@@H](N3C=CC(N)=NC3=O)[C@H](O)[C@@H]2O)(C(=O)[O-])C[C@@H](O)[C@H]1O>>CCCCCCCCCCC[C@@H](O)CC(=O)N[C@H]1[C@H](OC[C@H]2O[C@H](OP(=O)([O-])[O-])[C@H](NC(=O)C[C@H](O)CCCCCCCCCCC)[C@@H](OC(=O)C[C@H](O)CCCCCCCCCCC)[C@@H]2O)O[C@H](CO[C@]2(C(=O)[O-])C[C@@H](O[C@]3(C(=O)[O-])C[C@@H](O)[C@@H](O)[C@@H]([C@H](O)CO)O3)[C@@H](O)[C@@H]([C@H](O)CO)O2)[C@@H](OP(=O)([O-])[O-])[C@@H]1OC(=O)C[C@H](O)CCCCCCCCCCC.NC1=NC(=O)N([C@@H]2O[C@H](COP(=O)([O-])[O-])[C@@H](O)[C@H]2O)C=C1.[H+]
Status: approved, chemically balanced.
Specific form of: an alpha-Kdo-(2->6)-lipid IVA + CMP-3-deoxy-beta-D-manno-octulosonate = an alpha-Kdo-(2->4)-alpha-Kdo-(2->6)-lipid IVA + CMP + H(+) (RHEA:69392)

Enzymes curated in Swiss-Prot (10 proteins, 10 organisms):
- Chlamydia pneumoniae (Chlamydophila pneumoniae): waaA (Q46222; experimental; PMID:10951204, PMID:8748024)
- Chlamydia trachomatis serovar L2 (strain ATCC VR-902B / DSM 19102 / 434/Bu): waaA (B0B9V8; experimental; PMID:10951204, PMID:1382060)
- Chlamydophila psittaci (strain ATCC VR-125 / 6BC) (Chlamydia psittaci): waaA (F0T4D1; experimental; PMID:10951204, PMID:7744029)
- Escherichia coli (strain K12): waaA (P0AC75; experimental; PMID:10951204, PMID:1577828)
- Arabidopsis thaliana (Mouse-ear cress): KDTA (Q8VZA5)
- Chlamydia muridarum (strain MoPn / Nigg): waaA (Q9PKI5)
- Chlamydia trachomatis serovar A (strain ATCC VR-571B / DSM 19440 / HAR-13): waaA (Q3KMF4)
- Chlamydia trachomatis serovar D (strain ATCC VR-885 / DSM 19411 / UW-3/Cx): waaA (P0CE14)
- Escherichia coli O157:H7: waaA (P0AC77)
- Escherichia coli O6:H1 (strain CFT073 / ATCC 700928 / UPEC): waaA (P0AC76)

Literature: PMID:8748024, PMID:1577828, PMID:10951204, PMID:1382060

Enzyme classification: EC 2.4.99.13, (Kdo)-lipid IVA 3-deoxy-D-manno-octulosonic acid transferase
Cross-references: EcoCyc KDOTRANS2-RXN; MetaCyc KDOTRANS2-RXN; KEGG R05074; KEGG R06285
Rhea entry RHEA:28062.
